GNA13 (guanine nucleotide binding protein (G protein), alpha 13)
Signalling relations curated in SPIKE. Organism: Homo sapiens.

Member of: G-alpha (12) (family); GNA (family)
Downstream: GNA13 activates (+) DVL by physical interaction [Turm 2010, PMID 21331223]
Interacts with: F2R (IP) [PMID 16189514, 21331223]; PWAR1 [PMID 20223821]; GPR17 (IP) [PMID 16189514]; TSHR (IP) [PMID 16189514]; ARHGEF1 (IP) [PMID 16189514]; DRD5 (IP) [PMID 16189514]; RGS16 (IP) [PMID 16189514]; S1PR4 (IP) [PMID 16189514]; PRKCB (IP) [PMID 16189514]